phosphoglycerol geranylfarnesyltransferase
Rhea reaction RHEA:69184

Enzyme classification: EC 2.5.1.155, phosphoglycerol geranylfarnesyltransferase
Equation: sn-glycerol 1-phosphate + (2E,6E,10E,14E)-geranylfarnesyl diphosphate = sn-3-(O-farnesylgeranyl)glycerol 1-phosphate + diphosphate
Left side:
- sn-glycerol 1-phosphate [sn-glycerol 1-phosphate(2−)]: CHEBI:57685; formula C3H7O6P, charge -2; SMILES O=P([O-])([O-])OC[C@@H](O)CO
- (2E,6E,10E,14E)-geranylfarnesyl diphosphate [all-trans-pentaprenyl diphosphate(3−)]: CHEBI:57907; formula C25H41O7P2, charge -3; SMILES CC(C)=CCC/C(C)=C/CC/C(C)=C/CC/C(C)=C/CC/C(C)=C/COP(=O)([O-])OP(=O)([O-])[O-]
Right side:
- sn-3-(O-farnesylgeranyl)glycerol 1-phosphate [sn-3-(O-farnesylgeranyl)glycerol 1-phosphate(2−)]: CHEBI:193087; formula C28H47O6P, charge -2; SMILES CC(C)=CCC/C(C)=C/CC/C(C)=C/CC/C(C)=C/CC/C(C)=C/COC[C@H](O)COP(=O)([O-])[O-]
- diphosphate [diphosphate(3−)]: CHEBI:33019; formula HO7P2, charge -3; SMILES O=P([O-])([O-])OP(=O)([O-])O
Reaction SMILES (left to right): O=P([O-])([O-])OC[C@@H](O)CO.CC(C)=CCC/C(C)=C/CC/C(C)=C/CC/C(C)=C/CC/C(C)=C/COP(=O)([O-])OP(=O)([O-])[O-]>>CC(C)=CCC/C(C)=C/CC/C(C)=C/CC/C(C)=C/CC/C(C)=C/COC[C@H](O)COP(=O)([O-])[O-].O=P([O-])([O-])OP(=O)([O-])O
Status: approved, chemically balanced.
Cross-references: MetaCyc RXN-23119; KEGG R13006

Literature: PMID:29427665
